Organisms with evidence: Agrobacterium fabrum str. C58
Source: MetaCyc
The source copy stores no step order; order and directions below are inferred from shared metabolites.

Reactions in order:
1. GDP-α-D-mannose + β-D-fructofuranose 6-phosphate => mannosylfructose-phosphate + GDP + H+ (EC 2.4.1.246)
   enzyme: mannosylfructose-phosphate synthase [Agrobacterium tumefaciens], encoded by mfpsA (Atu0661); activated by Mg2+ (allosteric)
2. mannosylfructose-phosphate + H2O => mannosylfructose + phosphate (EC 3.1.3.79)
   enzyme: mannosylfructose-phosphate phosphatase [Agrobacterium tumefaciens], encoded by mfppA (Atu0660); activated by Mg2+ (allosteric)

Genes (2): mfpsA, mfppA

This is the pathway mannosylfructose biosynthesis

Identifier: PWY-6116
Pathway class: Oligosaccharide Biosynthesis
Expected taxonomic range: Alphaproteobacteria
